ModelSEED biochemistry: EC 1.21.4

17 reactions.

2 GSH + 2,3,6-Trichlorohydroquinone <=> Cl- + Oxidized glutathione + 2,6-Dichlorohydroquinone
  R05403, rxn03703; EC 1.21.4.a, 1.8.99.-, 2.5.1.-; KEGG R05403; MetaCyc TECH2REDHAL-RXN; Rhea 56832, 56833, 56834, 56835
5-Aminopentanoate + Lipoate <=> D-Proline + Dihydrolipoate
  5-Aminopentanoate:lipoate oxidoreductase (cyclizing), rxn02029; EC 1.21.4.1, 1.4.1.12; KEGG R02825
D-Proline + Dihydrolipoate => 5-Aminopentanoate + (R)-Lipoic acid
  5-Aminopentanoate:lipoate oxidoreductase (cyclizing), rxn15368; EC 1.21.4.1; KEGG R02825; MetaCyc 1.21.4.1-RXN; also called D-proline reductase (dithiol)
NADH + H+ + D-Proline <=> NAD + 5-Aminopentanoate
  PRDABST-RXN.c, rxn20606; EC 1.21.4.1; MetaCyc PRDABST-RXN
H+ + 5-Aminopentanoate + Oxidized-PrdC-Proteins <=> D-Proline + Reduced-PrdC-Proteins
  unnamed reaction, rxn46383; EC 1.21.4.1; MetaCyc 1.21.4.1-RXN
NH3 + Acetylphosphate + trdox <=> Phosphate + Glycine + trdrd
  acetyl-phosphate ammonia:thioredoxin disulfide, rxn07207; EC 1.21.4.2; also called oxidoreductase(glycine-forming); not balanced as written (MI:H:1/O:1|CI:-1)
H2O + NH3 + Acetylphosphate + trdox <=> Phosphate + Glycine + H+ + trdrd
  acetyl-phosphate ammonia:thioredoxin disulfide oxidoreductase(glycine-forming), rxn11676; EC 1.21.4.2; KEGG R07226
NH3 + Acetylphosphate + Ox-Thioredoxin <=> Phosphate + Glycine + Red-Thioredoxin
  acetyl-phosphate ammonia:thioredoxin disulfide oxidoreductase (glycine-forming), rxn24309; EC 1.21.4.2; MetaCyc RXN-7566; also called glycine reductase; not balanced as written (MI:H:1/O:1|CI:-1)
H2O + NH3 + Acetylphosphate + Ox-Thioredoxin <=> Phosphate + Glycine + H+ + Red-Thioredoxin
  unnamed reaction, rxn47906; EC 1.21.4.2; MetaCyc RXN-7566
Methanamine + Acetylphosphate + trdox <=> Phosphate + Sarcosine + trdrd
  acetyl-phosphate methylamine:thioredoxin disulfide, rxn07208; EC 1.21.4.3; also called oxidoreductase(N-methylglycine-forming); not balanced as written (MI:H:1/O:1|CI:-1)
H2O + Methanamine + Acetylphosphate + trdox <=> Phosphate + H+ + Sarcosine + trdrd
  acetyl-phosphate methylamine:thioredoxin disulfide oxidoreductase(N-methylglycine-forming), rxn11677; EC 1.21.4.3; KEGG R07227
H2O + Methanamine + Acetylphosphate + Ox-Thioredoxin <=> Phosphate + H+ + Sarcosine + Red-Thioredoxin
  acetyl-phosphate methylamine:thioredoxin disulfide oxidoreductase (N-methylglycine-forming), rxn17219; EC 1.21.4.3; MetaCyc 1.21.4.3-RXN; also called sarcosine reductase
Acetylphosphate + (CH3)3N + trdox <=> Phosphate + BET + trdrd
  acetyl-phosphate trimethylamine:thioredoxin disulfide, rxn07209; EC 1.21.4.4; also called oxidoreductase(N,N,N-trimethylglycine-forming); not balanced as written (MI:H:1/O:1|CI:-1)
H2O + Acetylphosphate + (CH3)3N + trdox <=> Phosphate + H+ + BET + trdrd
  acetyl-phosphate trimethylamine:thioredoxin disulfide oxidoreductase(N,N,N-trimethylglycine-forming), rxn11678; EC 1.21.4.4; KEGG R07228; also called acetyl-phosphate trimethylamine:thioredoxin disulfide
H2O + Acetylphosphate + (CH3)3N + Ox-Thioredoxin <=> Phosphate + H+ + BET + Red-Thioredoxin
  acetyl-phosphate trimethylamine:thioredoxin disulfide oxidoreductase (N,N,N-trimethylglycine-forming), rxn17220; EC 1.21.4.4; MetaCyc 1.21.4.4-RXN; also called acetyl-phosphate trimethylamine:thioredoxin disulfide oxidoreductase (betaine-forming); betaine reductase
H2O + Acetylphosphate + (CH3)3N + trdox <=> Phosphate + H+ + BET + trdrd
  acetyl-phosphate trimethylamine:thioredoxin disulfide, rxn33055; EC 1.21.4.4; KEGG R07228; also called acetyl-phosphate trimethylamine:thioredoxin disulfide oxidoreductase(N,N,N-trimethylglycine-forming); obsolete duplicate of rxn11678, rxn33057
H2O + Acetylphosphate + (CH3)3N + trdox <=> Phosphate + H+ + BET + trdrd
  acetyl-phosphate trimethylamine:thioredoxin disulfide, rxn33057; EC 1.21.4.4; KEGG R07228; also called acetyl-phosphate trimethylamine:thioredoxin disulfide oxidoreductase(N,N,N-trimethylglycine-forming); obsolete duplicate of rxn11678, rxn33055